# G protein-coupled receptor 101
KEGG ortholog K08423
Symbol: GPR101

Diseases
- Pituitary adenomas (H01102)
- Cushing syndrome (H01431)
- Acromegaly (H01483)
- Pituitary gigantism (H01618)
- Excessive secretion of growth hormone (H01864)

Functional classification
- KEGG Orthology (KO) > Brite Hierarchies > Protein families: signaling and cellular processes > G protein-coupled receptors
- G protein-coupled receptors > Rhodopsin family > Others > Orphan GPCRs / unclassified GPCRs

Genes in model organisms
- Homo sapiens (human): GPR101
- Mus musculus (house mouse): Gpr101
- Rattus norvegicus (rat): Gpr101
- Danio rerio (zebrafish): gpr101

References
- Lee DK et al. Discovery and mapping of ten novel G protein-coupled receptor genes. Gene 275:83-91 (2001) doi:10.1016/S0378-1119(01)00651-5
